One subsystem of Konduru2020 - Genome-scale metabolic reconstruction and in silico analysis of rice leaf blight pathogen, Xanthomonas oryzae (BioModels MODEL1912100001), a genome-scale metabolic model of Xanthomonas oryzae: 11 reactions and 9 genes.

1. DXPIR, EC 1.1.1.267
   1-deoxy-D-xylulose 5-phosphate + H+ + NADPH => 2-C-Methyl-D-erythritol 4-phosphate + NADP+  (cytosol or cell or cytosol)
   Genes: XOO1970

2. CMEPCT, EC 2.7.7.60
   2-C-Methyl-D-erythritol 4-phosphate + CTP + H+ => 4-(Cytidine 5'-diphospho)-2-C-methyl-D-erythritol + Diphosphate  (cytosol or cell or cytosol)
   Genes: XOO2961

3. ACDPMEPT, EC 2.7.1.148
   4-(Cytidine 5'-diphospho)-2-C-methyl-D-erythritol + ATP => 2-Phospho-4-(cytidine 5'-diphospho)-2-C-methyl-D-erythritol + ADP + H+  (cytosol or cell or cytosol)
   Genes: XOO3604

4. PCDPMECL, EC 4.6.1.12
   2-Phospho-4-(cytidine 5'-diphospho)-2-C-methyl-D-erythritol => 2-C-Methyl-D-erythritol 2,4-cyclodiphosphate + CMP  (cytosol or cell or cytosol)
   Genes: XOO2960

5. HMBDPOR, EC 1.17.7.1
   2-C-Methyl-D-erythritol 2,4-cyclodiphosphate + 2 reduced ferredoxin + H+ => 1-Hydroxy-2-methyl-2-butenyl 4-diphosphate + 2 oxidized ferredoxin + H2O  (cytosol or cell or cytosol)
   Genes: XOO2229

6. IPDPNOR, EC 1.17.1.2
   1-Hydroxy-2-methyl-2-butenyl 4-diphosphate + H+ + NADPH => H2O + Isopentenyl diphosphate + NADP+  (cytosol or cell or cytosol)
   Genes: XOO1628

7. DMPIDPT, EC 2.5.1.1
   Dimethylallyl diphosphate + Isopentenyl diphosphate <=> Geranyl diphosphate + Diphosphate  (cytosol or cell or cytosol)
   Genes: XOO3299

8. GDPIPPGT, EC 2.5.1.10
   Geranyl diphosphate + Isopentenyl diphosphate <=> (2E,6E)-farnesyl diphosphate + Diphosphate  (cytosol or cell or cytosol)
   Genes: XOO3299

9. Undecaprenyl-diphosphate synthase, EC 2.5.1.31
   (2E,6E)-farnesyl diphosphate + 8 Isopentenyl diphosphate <=> 8 Diphosphate + Undecaprenyl diphosphate  (cytosol or cell or cytosol)
   Genes: XOO1972

10. FDPIPT, EC 2.5.1.90
   (2E,6E)-farnesyl diphosphate + 5 Isopentenyl diphosphate <=> all-trans-Octaprenyl diphosphate; Farnesylfarnesylgeraniol + 5 Diphosphate  (cytosol or cell or cytosol)
   Genes: XOO1438

11. DMDPNOR, EC 1.17.1.2
   1-Hydroxy-2-methyl-2-butenyl 4-diphosphate + H+ + NADPH => Dimethylallyl diphosphate + H2O + NADP+  (cytosol or cell or cytosol)
   Genes: XOO1628

Genes: XOO3299, XOO2961, XOO3604, XOO2960, XOO1970, XOO1628, XOO1972, XOO2229, XOO1438

Subsystem: Terpenoid backbone biosynthesis